Organism: Mus musculus
Source: CORUM 5.0

Subunits:
1. Dyrk1b
2. Hnf1a
3. Pcbd2

Complex: Dyrk1b-Hnf1a-Pcbd2 complex